# NHERF1-ARRB2-PTH1R complex, PTH stimulated

Organism: Mammalia
Source: CORUM
Cell line: HEK 293T cells
Purification: confocal microscopy; anti tag coimmunoprecipitation
Reference: PMID 20656684

Although NHERF1 interacts constitutively with the PTHR, beta-arrestin2 binding is promoted by receptor activation. For cDNA constructs the authors used human NHERF1, human PTH1R and bovine beta-arrestin2.

Subunits (3):
- PTH1R: Parathyroid hormone/parathyroid hormone-related peptide receptor
- ARRB2: Beta-arrestin-2
- SLC9A3R1: Na(+)/H(+) exchange regulatory cofactor NHE-RF1

Synonyms: NHERF1-beta-arrestin2-PTHR, PTH stimulated
Functions: adenylate cyclase-modulating G-protein coupled receptor signaling pathway; parathyroid hormone receptor activity
